OGT is required for the development of infectious liver diseases
Biological Functions and Potential Therapeutic Significance of O-GlcNAcylation in Hepatic Cellular Stress and Liver Diseases. Zun Mao, et al. Cells. 2024 May;13(10). PMC11119800, F2

OGT is required for the development of infectious liver diseases. (1) HBV infection increases GLUT1 expression, promotes glucose uptake, provides a substrate for UDP-GlcNAc, and modifies SMDH1 by O-GlcNAcylation, thus inhibiting viral replication. In addition, cellular autophagy is activated after HBV infection. OGT affects autophagosome formation by affecting ER stress, AKT-mTOR signaling pathway, as well as autophagosome-lysosome fusion, and regulates HBV replication. (2) miR-501-3p can silence OGT to increase HCV infection. (3) E. histolytica makes contact with hepatocytes, which reduces OGT/OGA levels, increases Ca2+, activates calpain, cleaves OGT, and eventually leads to host cell death

Candidate Homo sapiens genes, from OCR of the figure and alias matching: MTOR, OGT, OGA
